# 50S ribosomal protein L22 (rplV, b3315, UniProt P61175)

Organism: Escherichia coli K-12 MG1655
General function: translation
Specific function: This protein binds specifically to 23S rRNA; its binding is stimulated by other ribosomal proteins, e.g. L4, L17, and L20. It is important during the early stages of 50S assembly. It makes multiple contacts with different domains of the 23S rRNA in the assembled 50S subunit and ribosome.The globular domain of the protein is one of the proteins that surrounds the polypeptide exit tunnel on the outside of the subunit, while an extended beta-hairpin is found that penetrates into the center of the 70S ribosome where it lines the wall of the exit tunnel. Removal of most of this hairpin (residues 85-95) does not prevent its incorporation into 70S ribosomes. Two of the hairpin residues (91 and 93) seem to be involved in translation elongation arrest of the SecM protein, as their replacement by larger amino acids alleviates the arrest.

## Gene Ontology
Function: cytosolic large ribosomal subunit; response to antibiotic; rRNA binding; structural constituent of ribosome; translation